MNXR197779: Trimethylamine N-oxide reductase (menaquinol 8)

Reaction: trimethylamine (MNXM1094294) + menaquinone-8 (MNXM1370054) + H2O (WATER) = menaquinol-8 (MNXM1368770) + H(+) (MNXM1) + trimethylamine N-oxide (MNXM736072)
Mass and charge balanced.
Compounds:
- trimethylamine (MNXM1094294; chebi:58389), C3H10N, charge 1, SMILES C[NH+](C)C
- menaquinone-8 (MNXM1370054; chebi:44027), C51H72O2, charge 0, SMILES CC(C)=CCC/C(C)=C/CC/C(C)=C/CC/C(C)=C/CC/C(C)=C/CC/C(C)=C/CC/C(C)=C/CC/C(C)=C/CC1=C(C)C(=O)C2=C(C=CC=C2)C1=O
- H2O (WATER; mnx:WATER), H2O, charge 0, SMILES [H]O[H]
- menaquinol-8 (MNXM1368770; chebi:61684), C51H74O2, charge 0, SMILES CC(C)=CCC/C(C)=C/CC/C(C)=C/CC/C(C)=C/CC/C(C)=C/CC/C(C)=C/CC/C(C)=C/CC/C(C)=C/CC1=C(C)C(O)=C2C=CC=CC2=C1O
- H(+) (MNXM1; mnx:PROTON), H, charge 1, SMILES [H+]
- trimethylamine N-oxide (MNXM736072; chebi:15724), C3H9NO, charge 0, SMILES C[N+](C)(C)[O-]

The same reaction in each source database:
- Rhea 29279: trimethylamine N-oxide + menaquinol-8 + H(+) = trimethylamine + menaquinone-8 + H2O
- ModelSEED rxn09313 (Trimethylamine N-oxide reductase (menaquinol 8); TMAOR1): H+ + (CH3)3NO + Menaquinol 8 = H2O + (CH3)3N + Menaquinone 8
- VMH TMAOR1: h + Menaquinol 8 + Trimethylamine N-oxide => Water + Menaquinone 8 + trimethylamine
